Organisms with evidence: Escherichia coli str. K-12 substr. MG1655, Homo sapiens, Nicotiana tabacum, Mus musculus, Bacillus subtilis subsp. subtilis str. 168, Cereibacter sphaeroides, Glycine max, Arabidopsis thaliana, Synechocystis sp. PCC 6803, Chlamydomonas reinhardtii, Rubrivivax gelatinosus, Rhodobacter capsulatus, Blastochloris viridis, Leptolyngbya boryana
Source: MetaCyc

Reaction steps:
1. uroporphyrinogen-III + 4 H+ => coproporphyrinogen III + 4 CO2 (EC 4.1.1.37)
   enzyme: uroporphyrinogen decarboxylase [Escherichia coli], encoded by hemE (b3997); located in cytosol
   enzyme: uroporphyrinogen decarboxylase [Homo sapiens], encoded by UROD (P06132)
   enzyme: uroporphyrinogen decarboxylase, gene not recorded; inhibited by N-ethylmaleimide, coproporphyrin I, uroporphyrin III, Cu2+, uroporphyrin I, Hg2+, porphobilinogen, phenylglyoxal, coproporphyrin III, iodoacetamide, haematoporphyrin IX
   enzyme: uroporphyrinogen decarboxylase [Nicotiana tabacum], encoded by UROD (Q42967); located in chloroplast stroma
   enzyme: uroporphyrinogen-III decarboxylase [Mus musculus], encoded by Urod (P70697)
   enzyme: uroporphyrinogen III decarboxylase [Bacillus subtilis], encoded by hemE (BSU10120); located in cytosol
   enzyme: uroporphyrinogen decarboxylase [Cereibacter sphaeroides], encoded by hemE
2. coproporphyrinogen III + oxygen + 2 H+ => protoporphyrinogen IX + 2 CO2 + 2 H2O (EC 1.3.3.3)
   enzyme: coproporphyrinogen III oxidase [Escherichia coli], encoded by hemF (b2436); cofactors: Mn2+; inhibited by protoporphyrin IX; located in cytosol
   enzyme: coproporphyrinogen III oxidase [Glycine max], encoded by CPO (P35055)
   enzyme: coproporphyrinogen III oxidase, gene not recorded
   enzyme: coproporphyrinogen III oxidase [Arabidopsis thaliana], encoded by HEMF1 (At1g03475); located in plastid
   enzyme: coproporphyrinogen-III oxidase [Homo sapiens], encoded by CPOX (P36551); located in mitochondrion
   enzyme: coproporphyrinogen III oxidase [Cereibacter sphaeroides], encoded by hemF; located in cytosol
3. protoporphyrinogen IX + 3 oxygen => protoporphyrin IX + 3 hydrogen peroxide (EC 1.3.3.4)
   enzyme: protoporphyrinogen IX oxidase [Nicotiana tabacum], encoded by PPXII (O24164); inhibited by acifluorfen; located in mitochondrion
   enzyme: protoporphyrinogen oxidase [Synechocystis sp. PCC 6803], encoded by hemJ (slr1790)
   enzyme: protoporphyrinogen oxidase [Homo sapiens], encoded by PPOX (P50336); cofactors: FAD; inhibited by acifluorfen; located in mitochondrion
   enzyme: protoporphyrinogen oxidase [Arabidopsis thaliana], encoded by PPOX (At4g01690); inhibited by acifluorfen
   enzyme: protoporphyrinogen oxidase [Escherichia coli], encoded by hemG (b3850); located in cytosol, membrane
4. ATP + protoporphyrin IX + Mg2+ + H2O => 3 H+ + Mg-protoporphyrin + phosphate + ADP (EC 6.6.1.1)
   enzyme: magnesium chelatase [Cereibacter sphaeroides], encoded by bchI (RHOS4_18780) + bchD (RHOS4_18790) + bchH (RHOS4_18920)
   enzyme: magnesium chelatase [Nicotiana tabacum], encoded by CHLD (O24133) + CHLH (O22434) + CHLI (O22436); inhibited by ATP
   enzyme: magnesium chelatase [Arabidopsis thaliana], encoded by GUN5 (At5g13630) + CHLD (At1g08520) + CH42 (At4g18480); located in chloroplast
5. S-adenosyl-L-methionine + Mg-protoporphyrin => S-adenosyl-L-homocysteine + magnesium-protoporphyrin IX 13-monomethyl ester (EC 2.1.1.11)
   enzyme: magnesium protoporphyrin IX methyltransferase [Cereibacter sphaeroides], encoded by bchM (Q59780)
   enzyme: S-adenosyl-L-methionine:Mg-protoporphyrin IX methyltransferase [Chlamydomonas reinhardtii], encoded by CHLM (A8JGJ6); located in chloroplast
   enzyme: magnesium protoporphyrin IX methyltransferase [Arabidopsis thaliana], encoded by CHLM (At4g25080); located in thylakoid membrane, chloroplast membrane
6. magnesium-protoporphyrin IX 13-monomethyl ester + oxygen + NADPH + H+ => 131-hydroxy-magnesium-protoporphyrin IX 13-monomethyl ester + NADP+ + H2O (EC 1.14.13.81)
   enzyme: magnesium-protoporphyrin-IX 13-monomethyl ester,NADPH:oxygen oxidoreductase (hydroxylating) [Arabidopsis thaliana], encoded by CHL27 (At3g56940); located in thylakoid membrane, chloroplast inner membrane
   enzyme: magnesium-protoporphyrin-IX 13-monomethyl ester,NADPH:oxygen monooxygenase [Synechocystis sp. PCC 6803], encoded by slr1780 + cycI (sll1214), slr1780 + acsF2 (sll1874)
   enzyme: magnesium-protoporphyrin-IX 13-monomethyl ester,NADPH:oxygen monooxygenase [Rubrivivax gelatinosus], encoded by acsF (P0DJN9); cofactors: binuclear non-heme iron cluster
7. 131-hydroxy-magnesium-protoporphyrin IX 13-monomethyl ester + NADPH + H+ + oxygen => 131-oxo-magnesium-protoporphyrin IX 13-monomethyl ester + NADP+ + 2 H2O (EC 1.14.13.81)
   enzyme: 131-hydroxy-magnesium-protoporphyrin IX 13-monomethyl ester 13-dehydrogenase [Synechocystis sp. PCC 6803], encoded by slr1780 + acsF2 (sll1874), slr1780 + cycI (sll1214)
   enzyme: 131-hydroxy-magnesium-protoporphyrin IX 13-monomethyl ester,NADPH:oxygen oxidoreductase (hydroxylating) [Arabidopsis thaliana], encoded by CHL27 (At3g56940); located in thylakoid membrane, chloroplast inner membrane
   enzyme: 131-hydroxy-magnesium-protoporphyrin IX 13-monomethyl ester dehydrogenase [Rubrivivax gelatinosus], encoded by acsF (P0DJN9)
8. 131-oxo-magnesium-protoporphyrin IX 13-monomethyl ester + oxygen + NADPH => 3,8-divinyl protochlorophyllide a + NADP+ + 2 H2O (EC 1.14.13.81)
   enzyme: 131-oxo-magnesium-protoporphyrin IX 13-monomethyl ester dehydrogenase [Rubrivivax gelatinosus], encoded by acsF (P0DJN9)
   enzyme: 131-oxo-magnesium-protoporphyrin IX 13-monomethyl ester dehydrogenase [Synechocystis sp. PCC 6803], encoded by slr1780 + cycI (sll1214), slr1780 + acsF2 (sll1874)
   enzyme: 131-oxo-magnesium-protoporphyrin IX 13-monomethyl ester,NADPH:oxygen oxidoreductase (hydroxylating) [Arabidopsis thaliana], encoded by CHL27 (At3g56940); located in thylakoid membrane, chloroplast inner membrane
9. 3,8-divinyl protochlorophyllide a + 2 reduced ferredoxin [iron-sulfur] cluster + 2 ATP + 2 H2O => 3,8-divinyl chlorophyllide a + 2 oxidized ferredoxin [iron-sulfur] cluster + 2 ADP + 2 phosphate (EC 1.3.7.7)
   enzyme: light-independent 3,8-divinyl-protochlorophyllide reductase [Rhodobacter capsulatus], encoded by bchL (P0CY53) + bchN (RCAP_rcc00665) + bchB (RCAP_rcc00664); cofactors: a [4Fe-4S] iron-sulfur cluster
   enzyme: ferredoxin:3,8-divinyl-protochlorophyllide reductase [Blastochloris viridis], encoded by bchL (A0A182CZ54) + bchN (A0A0H5BDF8) + bchB (A0A0H5B838)
   enzyme: light-independent protochlorophyllide reductase [Leptolyngbya boryana], encoded by chlL (Q00237) + chlB (P95463) + chlN (Q04607)

Genes (32): hemE, UROD, Urod, hemF, CPO, HEMF1, CPOX, PPXII, hemJ, PPOX, hemG, bchI, bchD, bchH, CHLD, CHLH, CHLI, GUN5, CH42, bchM, CHLM, CHL27, slr1780, cycI, acsF, acsF2, bchL, bchN, bchB, chlL, chlB, chlN

Pathway name: 3,8-divinyl-chlorophyllide a biosynthesis III (aerobic, light independent)

Identifier: PWY-7159
Synonyms: light-independent aerobic 3,8-divinyl-chlorophyllide a biosynthesis
Pathway class: Chlorophyllide a Biosynthesis
Linked pathways: uroporphyrinogen-III -> tetrapyrrole biosynthesis I (from glutamate)
Expected taxonomic range: Moniliformopses; Bacteria; Cyanobacteriota; Chlorophyta; Bryophyta
Key reactions: magnesium protoporphyrin IX monomethyl ester cyclase; light-independent 3,8-divinyl-protochlorophyllide reductase
